Regulator: FBXO33
Type: protein
Organism: Homo sapiens
Identifier: Q7Z6M2
Protein name: F-box only protein 33

Targets:
- FBXO33 up-regulates the activity of Cullin 1-RBX1-Skp1 (complex) by binding. PMID 18354498
- FBXO33 up-regulates the activity of SCF-betaTRCP (complex) by binding. PMID 16797541
- FBXO33 destabilizes YBX1 by binding. PMID 16797541
- FBXO33 destabilizes EIF3F by polyubiquitination. PMID 18354498